Automatic matches of the figure's words to Homo sapiens gene names (unchecked): PTK2

Caption: The drug enters the cell through a BLM transporter. The activity of the transporter might be influenced by the kinases Ptk2 and Sky1, which are known to regulate the plasma membrane polyamine transporter (see text). After uptake, BLM is channelled to the vacuole for detoxification. Interruption of the endocytic pathway to the vacuoles resulted in mutants that are hypersensitive to BLM.
Paper: Characterization of a transport and detoxification pathway for the antitumour drug bleomycin in Saccharomyces cerevisiae. Mustapha Aouida, et al. Biochem J. 2004 Nov 15;384(Pt 1):47-58. PMC1134087, F9
Pathway figure: Characterization of a transport and detoxification pathway for the antitumour drug bleomycin in Saccharomyces cerevisiae
